# Frovocimab (USAN/INN)
KEGG drug D11398

Properties:
* Formula: C6506H10062N1718O2036S46
* Exact mass: 146306.3781
* Mol weight: 146396.87
* Type: Peptide Monoclonal antibody
* Sequence: (Heavy chain) EVQLVESGGG LVKPGGSLRL SCAASGFPFS KLGMVWVRQA PGKGLEWVST ISSGGGYTYY PDSVKGRFTI SRDNAKNSLY LQMNSLRAED TAVYYCAREG ISFQGGTYTY VMDYWGQGTL VTVSSASTKG PSVFPLAPCS RSTSESTAAL GCLVKDYFPE PVTVSWNSGA LTSGVHTFPA VLQSSGLYSL SSVVTVPSSS LGTKTYTCNV DHKPSNTKVD KRVESKYGPP CPPCPAPEAA GGPSVFLFPP KPKDTLMISR TPEVTCVVVD VSQEDPEVQF NWYVDGVEVH NAKTKPREEQ FNSTYRVVSV LTVLHQDWLN GKEYKCKVSN KGLPSSIEKT ISKAKGQPRE PQVYTLPPSQ EEMTKNQVSL TCLVKGFYPS DIAVEWESNG QPENNYKTTP PVLDSDGSFF LYSRLTVDKS RWQEGNVFSC SVMHEALHNH YTQKSLSLSL G (Light chain) 1DIVMTQSPLS LPVTPGEPAS ISCRSSKSLL HRNGITYSYW YLQKPGQSPQ LLIYQLSNLA SGVPDRFSGS GSGTDFTLKI SRVEAEDVGV YYCYQNLELP LTFGQGTKVE IKRTVAAPSV FIFPPSDEQL KSGTASVVCL LNNFYPREAK VQWKVDNALQ SGNSQESVTE QDSKDSTYSL SSTLTLSKAD YEKHKVYACE VTHQGLSSPV TKSFNRGEC (Disulfide bridge: H22-H96, H139-L219, H152-H208, H231-H'231, H234-H'234, H266-H326, H372-H430, H'22-H'96, H'139-L'219, H'152-H'208, H'266-H'326, H'372-H'430, L23-L93, L139-L199, L'23-L'93, L'139-L'199)

Efficacy:
* Antihyperlipidemic, Anti-PCSK9 antibody

Targets:
* PCSK9

Pathways of the targets:
* Cholesterol metabolism (hsa04979)

Class:
* Hypolipidemic agent
* DG01946  Hypolipidemic agent
* DG03128  Anti-PCSK9 antibody and siRNA

Classification:
* Drug groups > Hypolipidemic agent > DG01946  Hypolipidemic agent > DG03128  Anti-PCSK9 antibody and siRNA
* Target-based classification of drugs > Peptidases and inhibitors > Serine peptidases > Subtilisin family > PCSK9

Comment:
* Treatment of hypercholesterolemia

Cross-references:
* CAS: 1643672-70-1
* PubChem: 384585376
